# ArgR - Enterobacteriales

Organism: Enterobacteriales
Source: RegPrecise 3
Regulator type: Transcription factor
Regulation mode: repressor
Genomes: Salmonella typhimurium LT2 (27 genes); Yersinia pestis KIM (23 genes); Erwinia carotovora subsp. atroseptica SCRI1043 (24 genes); Photorhabdus luminescens subsp. laumondii TTO1 (17 genes); Klebsiella pneumoniae subsp. pneumoniae MGH 78578 (31 genes); Citrobacter koseri ATCC BAA-895 (27 genes); Serratia proteamaculans 568 (21 genes); Enterobacter sp. 638 (26 genes); Edwardsiella tarda EIB202 (18 genes); Escherichia coli str. K-12 substr. MG1655 (29 genes); Proteus mirabilis HI4320 (17 genes); Erwinia amylovora ATCC 49946 (20 genes)
Most common sites: TATCAATATTCATGCATT, AATGCATGAATATTGATA, AGTGAATTTTAATTCAAT, TTTGCATAAAAATTCATC, AGTGAGTGAATATTCTCT, ATTGCATAACTATTCTGC

Regulated gene orthologs, most conserved first:
- argA (N-alpha-acetylglutamate synthase): 12 of 12 genomes (STM2992, y3162, ECA0999, plu0644, KPN_03226, CKO_04183, Spro_3812, Ent638_3261, ETAE_0713, b2818, PMI2307, EAM_2726)
- argF (ornithine carbamoyltransferase): 12 of 12 genomes (STM4469, y0740, ECA0384, plu4490, KPN_04659, CKO_03551, Spro_0554, Ent638_0459, ETAE_3111, b0273, PMI3457, EAM_3053)
- argR (arginine repressor): 12 of 12 genomes (STM3360, y0667, ECA0684, plu4548, KPN_03645, CKO_04642, Spro_0468, Ent638_3672, ETAE_0384, b3237, PMI3399, EAM_3122)
- carA (carbamoyl-phosphate synthase small subunit): 12 of 12 genomes (STM0066, y3693, ECA3871, plu0603, KPN_00040, CKO_03351, Spro_0713, Ent638_0591, ETAE_0593, b0032, PMI0020, EAM_0660)
- carB (carbamoyl-phosphate synthase large subunit): 12 of 12 genomes (STM0067, y3692, ECA3870, plu0604, KPN_00041, CKO_03350, Spro_0714, Ent638_0592, ETAE_0594, b0033, PMI0021, EAM_0661)
- argB (acetylglutamate kinase): 12 of 12 genomes (STM4122, y0311, ECA0193, plu4743, KPN_04248, CKO_03035, Spro_4780, Ent638_4027, ETAE_3481, b3959, PMI3238, EAM_0138)
- argH (hypothetical protein): 12 of 12 genomes (STM4123, y0312, ECA0194, plu4741, KPN_04249, CKO_03034, Spro_4778, Ent638_4026, ETAE_3479, b3960, PMI3240, EAM_0140)
- artP (arginine ABC transporter, ATP-binding protein): 12 of 12 genomes (STM0891, y2829, ECA2667, plu1588, KPN_00897, CKO_02239, Spro_1656, Ent638_1380, ETAE_2230, b0864, PMI0682, EAM_1311)
- artI (arginine ABC transporter, substrate-binding protein): 12 of 12 genomes (STM0890, y2830, ECA2668, plu1587, KPN_00896, CKO_02240, Spro_1655, Ent638_1379, ETAE_2231, b0863, PMI0681, EAM_1310)
- artQ (arginine ABC transporter, permease protein): 12 of 12 genomes (STM0889, y2831, ECA2669, plu1586, KPN_00895, CKO_02241, Spro_1654, Ent638_1378, ETAE_2232, b0862, PMI0680, EAM_1309)
- artM (arginine ABC transporter, permease protein): 12 of 12 genomes (STM0888, y2832, ECA2670, plu1585, KPN_00894, CKO_02242, Spro_1653, Ent638_1377, ETAE_2233, b0861, PMI0679, EAM_1308)
- argE (acetylornithine deacetylase): 12 of 12 genomes (STM4120, y0309, ECA0191, plu4745, KPN_04246, CKO_03037, Spro_4782, Ent638_4029, ETAE_3483, b3957, PMI3236, EAM_0137)
- argD (acetylornithine/succinyldiaminopimelate aminotransferase): 12 of 12 genomes (STM3468, y3954, ECA4065, plu0394, KPN_03745, CKO_04780, Spro_4582, Ent638_3786, ETAE_3247, b3359, PMI2821, EAM_3227)
- gltB (glutamate synthase, large subunit): 11 of 12 genomes (STM3330, y0128, ECA0312, plu4009, KPN_03624, CKO_04620, Spro_4344, Ent638_3656, ETAE_0527, b3212, PMI3677)
- argG (argininosuccinate synthase): 11 of 12 genomes (STM3290.S, y2595, plu4742, KPN_03580, CKO_04574, Spro_4779, Ent638_3608, ETAE_3480, b3172, PMI3239, EAM_0139)
- argC (N-acetyl-gamma-glutamyl-phosphate reductase): 11 of 12 genomes (STM4121, y0310, ECA0192, plu4744, KPN_04247, CKO_03036, Spro_4781, Ent638_4028, ETAE_3482, b3958, PMI3237)
- artJ (arginine ABC transporter, substrate-binding protein): 10 of 12 genomes (STM0887, y2844, ECA2671, KPN_00893, CKO_02243, Spro_1652, Ent638_1376, ETAE_2234, b0860, EAM_1307)
- gltD (glutamate synthase, small subunit): 10 of 12 genomes (STM3331, y0129, ECA0311, plu4010, KPN_03625, Spro_4345, Ent638_3657, ETAE_0526, b3213, PMI3676)
- astC (acetylornithine and succinylornithine aminotransferase): 7 of 12 genomes (STM1303, y2349, KPN_01221, CKO_01774, Ent638_1696, b1748, EAM_1606)
- astA (arginine succinyltransferase): 7 of 12 genomes (STM1304, y2348, KPN_01222, CKO_01773, Ent638_1697, b1747, EAM_1607)
- astD (succinylglutamic semialdehyde dehydrogenase): 7 of 12 genomes (STM1305, y2347, KPN_01223, CKO_01772, Ent638_1698, b1746, EAM_1608)
- astB (succinylarginine dihydrolase): 7 of 12 genomes (STM1306, y2346, KPN_01224, CKO_01771, Ent638_1699, b1745, EAM_1609)
- astE (succinylglutamate desuccinylase): 6 of 12 genomes (STM1307, y2345, KPN_01225, CKO_01770, b1744, EAM_1610)
- hisJ (histidine ABC transporter, substrate-binding protein): 6 of 12 genomes (STM2354, ECA3050, KPN_02699, CKO_00478, Ent638_2858, b2309)
- hisQ (histidine ABC transporter, permease protein): 6 of 12 genomes (STM2353, ECA3049, KPN_02698, CKO_00479, Ent638_2857, b2308)
- hisM (histidine ABC transporter, inner membrane permease): 6 of 12 genomes (STM2352, ECA3048, KPN_02697, CKO_00480, Ent638_2856, b2307)
- hisP (histidine ABC transporter, ATP-binding protein): 6 of 12 genomes (STM2351, ECA3047, KPN_02696, CKO_00481, Ent638_2855, b2306)
- ECA3537 (amino acid-binding protein): 3 of 12 genomes (ECA3537, KPN_02099, Spro_0824)
- ECA3538 (polar amino acid ABC transporter, inner membrane subunit): 3 of 12 genomes (ECA3538, KPN_02098, Spro_0823)
- ECA3539 (amino acid ABC transporter, ATP-binding protein): 3 of 12 genomes (ECA3539, KPN_02097, Spro_0822)
- ybgH (amino acid/peptide transporter): 3 of 12 genomes (KPN_00720, CKO_02459, b0709)

Biological process: Arginine biosynthesis; Arginine degradation
Effector: Arginine
Regulator family: ArgR
